Pathway figure: Intercellular lactate exchange in the tumor microenvironment (TME)
Paper: Lactate in the Tumor Microenvironment: An Essential Molecule in Cancer Progression and Treatment. Ricardo Pérez-Tomás, et al. Cancers (Basel). 2020 Nov;12(11):3244. PMC7693872, F2

Caption: Intercellular lactate exchange in the tumor microenvironment (TME). The TME is a complex ultrastructure containing different cell types, including tumor cells, stromal cells, immune cells, blood vessels and cellular metabolites such as lactate. Oxidative tumor cells (orange nuclei) and stromal cells (gray cytoplasm) are supported by a favorable location with high nutritional and O2 availability. Oxidative tumor cells (orange nuclei) express MCT1 transporter which preferentially promotes lactate import. The glycolytic tumor cells (pink nuclei) produce lactate by the glycolytic pathway that culminates in the final reaction mediated by lactate dehydrogenase LDHA, and exhibit high expression of MCT4 favoring lactate export. Lactate can be used as an energetic source through its conversion to pyruvate via LDHB and then go to into the Krebs cycle for energy generation. Thus, the glycolytic tumor cell (pink nuclei), and stromal cell (gray) interchange of lactate with oxidative tumor cells (orange nuclei) increases tumor cell survival and proliferation. CD147: chaperone. CAIX: carbonic anhydrase IX. Made from the original idea [].
